Subunit: PXN
Organism: Homo sapiens

Complexes listed under this subunit:
1. PXN, SORBS1 [PDB; PDB:2o9v]
2. PXN, FERMT2 [PDB; PDB:6u4n]
3. PXN, PTK2, ILK [KEGG-MEDICUS]
4. PXN x7, PARVB x10 [PDB; PDB:4edn]
5. PXN x12 [PDB; PDB:4xh2, PDB:4xgz]
6. CRK, PXN, BCAR1, PTK2 [KEGG-MEDICUS]
7. A0A1B0GTU4 x2, VCL x4, PXN x2 [PDB; PDB:9qwo]
8. PXN, PDCD10 x4 [PDB; PDB:3rqg, PDB:3rqe, PDB:3rqf]
9. PXN x4, PTK2B x2 [PDB; PDB:4r32, PDB:3gm1, PDB:3u3f]
10. Robo4–paxillin complex: PXN, ROBO4 [CORUM; PMID 19855388]
11. PXN x2, PARVA x2 [PDB; PDB:2vzg, PDB:2k2r, PDB:2vzi, PDB:2vzd]
12. ITGA4-PXN-GIT1 complex: ITGA4, PXN, GIT1 [CORUM, Compleat; PMID 15793570]
13. PXN-ITGB5-PTK2 complex: ITGB5, PXN, PTK2 [CORUM, Compleat; PMID 11278329]
14. PXN x2, PTK2 x3 [KEGG-MEDICUS, PDB; PDB:1ow8, PDB:1ow6, PDB:1ow7, PDB:6pw8]
15. GIT1-ARHGEF7-PAK1-PXN complex: PXN, PAK1, ARHGEF7, GIT1 [CORUM; PMID 16944954]